MNXR200829: reaction in the MetaNetX namespace

Reaction: a 3'end (2'-deoxyribonucleotide 3'-phosphate)-DNA + L-tyrosine = a 3'-end 2'-deoxyribonucleotide-3'-(L-tyrosyl phosphate)-DNA + H2O
Not balanced or not checked.
Compounds:
- a 3'end (2'-deoxyribonucleotide 3'-phosphate)-DNA (MNXM1090771; rheaG:13864)
- L-tyrosine (MNXM76; chebi:58315), C9H11NO3, charge 0, SMILES [NH3+][C@@H](CC1=CC=C(O)C=C1)C(=O)[O-]
- a 3'-end 2'-deoxyribonucleotide-3'-(L-tyrosyl phosphate)-DNA (MNXM1563216; rheaG:16898)
- H2O (WATER; mnx:WATER), H2O, charge 0, SMILES [H]O[H]

The same reaction in each source database:
- Rhea 65800: a 3'-end 2'-deoxyribonucleotide-3'-(L-tyrosyl phosphate)-DNA + H2O = a 3'end (2'-deoxyribonucleotide 3'-phosphate)-DNA + L-tyrosine + H(+)
